Ortholog: S2P endopeptidase
KEGG ortholog K07765
Symbol: MBTPS2
EC: 3.4.24.85

[Pathways]
  Protein processing in endoplasmic reticulum (map04141)

[Diseases]
  Osteogenesis imperfecta (H00506)
  Ichthyosis follicularis, alopecia, and photophobia syndrome (H00740)
  Keratosis pilaris atrophicans (H00750)
  Olmsted syndrome (H02517)

[Functional classification]
  KEGG Orthology (KO) > Brite Hierarchies > Protein families: metabolism > Peptidases and inhibitors
  Enzymes > 3. Hydrolases > 3.4  Acting on peptide bonds (peptidases) > 3.4.24  Metalloendopeptidases > 3.4.24.85  S2P endopeptidase
  Peptidases and inhibitors > Metallo peptidases > Family M50: S2P protease family

[Genes in model organisms]
  Homo sapiens (human): MBTPS2
  Mus musculus (house mouse): Mbtps2
  Drosophila melanogaster (fruit fly): S2P
  Caenorhabditis elegans (nematode): Y56A3A.2
  Arabidopsis thaliana (thale cress): AT4G20310
  Rattus norvegicus (rat): Mbtps2
  Danio rerio (zebrafish): mbtps2

[References]
  Bartz R and Seemann J. Mitotic regulation of SREBP and ATF6 by separation of the Golgi and ER. Cell Cycle 7:2100-5 (2008) doi:10.4161/cc.7.14.6327
  Rawson RB et al. Complementation cloning of S2P, a gene encoding a putative metalloprotease required for intramembrane cleavage of SREBPs. Mol Cell 1:47-57 (1997) PMID:9659902
